SynGO synapse annotation of Vps26b
GO-CAM causal activity model. Organism: Mus musculus.
Rationale: Fig 4C shows that reexpression of GFP-VPS26B in VPS26B knock-out neurons the GFP signal overlaps with membrane GluA1 staining, indicating that VPS26B can be localized at (post)synaptic sites. Fig 2A, C shows colocalization of endogenous VPS26B with somatodendritic early endosome marker EEA1 and recycling endosome markers Syntaxin13 and pulse-chase transferrin. Fig 2B and Fig S3 confirm these results at the ultrastructural level using immunogold immuno-EM. Experimental description: p-Lenti-C-mGFP VPS26b OriGene Technologies, Inc. Cat#MR204988L4 Form OriGene: Lenti ORF clone of Vps26b (mGFP-tagged) - Mouse vacuolar protein sorting 26 homolog B (yeast) (Vps26b) Rabbit polyclonal anti-GluA1 C-terminus MilliporeSigma Cat#AB1504; RRID: AB_2113602 Rabbit polyclonal anti-VPS26b Novus Biologicals Cat#NBP1-92575 Rabbit polyclonal anti-Syntaxin13 Synaptic Systems Cat#110 133; Goat polyclonal anti-EEA1 Santa Cruz Biotechnology, Inc. Cat#sc-6415;
Gene products: Vps26b

Annotated activities:
1. activity of Vps26b [PMID 34965419]
   occurs in: postsynaptic early endosome (part of glutamatergic synapse (part of hippocampal formation)) [PMID 34965419]